Organism: Mus musculus

Components:
1. Ino80e (UniProt A0A0U1RP99)
2. Ruvbl1 (RuvB-like 1, UniProt P60122)
3. Yy1 (Transcriptional repressor protein YY1, UniProt Q00899)
4. Tfpt (TCF3 fusion partner homolog, UniProt Q3U1J1)
5. Ino80d (INO80 complex subunit D, UniProt Q66JY2)
6. Nfrkb (Nuclear factor related to kappa-B-binding protein, UniProt Q6PIJ4)
7. Ino80 (Chromatin-remodeling ATPase INO80, UniProt Q6ZPV2)
8. Actr5 (Actin-related protein 5, UniProt Q80US4)
9. Ino80c (INO80 complex subunit C, UniProt Q8BHA0)
10. Actr8 (Actin-related protein 8, UniProt Q8R2S9)
11. Mcrs1 (Microspherule protein 1, UniProt Q99L90)
12. Ino80b (INO80 complex subunit B, UniProt Q99PT3)
13. Ruvbl2 (RuvB-like 2, UniProt Q9WTM5)
14. Uchl5 (Ubiquitin carboxyl-terminal hydrolase isozyme L5, UniProt Q9WUP7)
15. Actl6a (Actin-like protein 6A, UniProt Q9Z2N8)

EC: 3.6.4.12
Rhea reactions: RHEA:13065
Evidence: biological system reconstruction evidence based on orthology evidence used in manual assertion (ECO:0005544)
References: PMID 27257055, PMID 25407439, PMID 27641337, PMID 26340092, PMID 24792115, PMID 20971067, PMID 25016522, PMID 23979016, PMID 21303910

Complex: INO80 chromatin remodeling complex
Complex Portal accession: CPX-878
Also called: Actl6a:Actr5:Actr8:Ino80b:Ino80c:Ino80d:Ino80e:Ino80:Mcrs1:Nfrkb:Ruvbl1:Ruvbl2:Amida:Yy1:Uchl5; Arp4:Actr5:Actr8:Ino80b:Ino80c:Ino80d:Ino80e:Ino80:Mcrs1:Nfrkb:Ruvbl1:Ruvbl2:Tfpt:Yy1:Uchl5; Baf53a:Actr5:Actr8:Ino80b:Ino80c:Ino80d:Ino80e:Ino80:Mcrs1:Nfrkb:Ruvbl1:Ruvbl2:Tfpt:Yy1:Uchl5

ATP-dependent nucleosome remodeling complex which slides mononucleosomes to a central position on a DNA template while tightly organizing nucleosomes within arrays. Functions in maintaining genome stability and removes H2AZ from nucleosomes. May play a largely repressive role in gene transcription, blocking H3K79 methylation and restricting transcription to gene units in euchromatin and away from silent regions, such as heterochromatin. Activates the expression of pluripotency factors by facilitating the recruitment of Mediator and Pol II at their promoters. Required for fork maintenance and progression in stalled replication forks. It is recruited to DNA damage sites and the Actr8 subunit is required for this recruitment.

Properties: Composed of three modules that assemble with three distinct domains of the Ino80 subunit: Subunits Tfpt, Ino80e, Nfrkb, Uchl5, Ino80d and Mcrs1 assemble into a module with the Ino80 NTD domain. Subunits Ino80b, Ino80c, Actr5, Ruvbl1 and Ruvbl2 assemble into a module that includes the Ino80 Snf2 ATPase domain. The Ino80b subunit regulates ATPase activity in the complex and together with Actr5, couples ATP hydrolysis to nucleosome sliding. Subunits Actr8, Actl6a and Yy1 assemble into a module with the Ino80 HSA/PTH domain. This module, together with Ino80 Snf2 ATPase domain, is required for the ATP dependent nucleosome sliding activity.

Gene Ontology: regulation of embryonic development (GO:0045995); cis-regulatory region sequence-specific DNA binding (GO:0000987); core promoter sequence-specific DNA binding (GO:0001046); positive regulation of transcription, DNA-templated (GO:0045893); regulation of DNA replication (GO:0006275); DNA-dependent ATPase activity (GO:0008094); Ino80 complex (GO:0031011); regulation of cell cycle (GO:0051726); regulation of chromosome organization (GO:0033044); regulation of DNA repair (GO:0006282); telomere maintenance (GO:0000723); positive regulation of DNA repair (GO:0045739); positive regulation of telomere maintenance in response to DNA damage (GO:1904507); chromatin remodeling (GO:0006338); regulation of DNA strand elongation (GO:0060382); ATPase-dependent chromatin remodeler activity (GO:0140658)